# The K+ Uptake Permease (KUP) Family (TC 2.A.72)

Transporter Classification Database family. Class 2: Electrochemical Potential-driven Transporters; subclass 2.A: Porters (uniporters, symporters, antiporters). Superfamily: APC Superfamily.

Proteins of the KUP/HAK/KT family include the KUP (TrkD) protein of E. coli and homologues in both Gram-positive and Gram-negative bacteria. High affinity (20 μM) K+ uptake systems (Hak1) of the yeast Debaryomyces occidentalis as well as the fungus, Neurospora crassa, and several homologues in plants have been characterized. Arabidopsis thaliana and other plants possess multiple KUP family paralogues. While many plant proteins cluster tightly together, the Hak1 proteins from yeast as well as the two Gram-positive and Gram-negative bacterial proteins are distantly related on the phylogenetic tree for the KUP family. The E. coli protein is 622 amino acyl residues long and has 12 estabilshed transmembrane spanners (440 residues) with a requisite hydrophilic, C-terminal domain of 182 residues, localized to the cytoplasmic side of the membrane (Sato et al. 2014). Deletion of most of the hydrophilic domain reduces but does not abolish KUP transport activity. The function of the C-terminal domain is not known. The E. coli KUP protein is believed to be a secondary transporter. Uptake is blocked by protonophores such as CCCP (but not arsenate), and evidence for a proton symport mechanism has been presented (Zakharyan and Trchounian, 2001). The N. crassa protein was earlier shown to be a K+:H+ symporter, establishing that the KUP family consists of secondary carriers. There are 10 members of the KUP (HAK) family in sugar beets (Beta vulgaris) and the results suggest that the BvHAK gene family plays important roles in the response of sugar beet to salt stress (Yang et al. 2022). Cyclic di-AMP traps proton-coupled K+ transporters of the KUP family in an inward-occluded conformation (Fuss et al. 2023). The genome-wide identification and expression analysis of the HAK/KUP/KT gene family has been achieved in Moso bamboo (Guo et al. 2024).

The yeast high affinity (KM = 1 µM) K+ transporter Hak1 is 762 amino acyl residues long with 12 putative TMSs. Like the E. coli KUP protein, it possesses a C-terminal hydrophilic domain, probably localized to the cytoplasmic side of the membrane. Hak1 may be able to accumulate K+ 106-fold against a concentration gradient. The plant high and low affinity K+ transporters can complement K+ uptake defects in E. coli. Plant genomes contain large numbers of HAK/KUP/KT transporters, and they show diverse roles in K+ uptake and translocation, salt tolerance and osmotic potential regulation, as well as in controlling root morphology and shoot phenotyping (Li et al. 2018). HAK/KUP/KT transporters can be phosphorylated by CIPK-CBL complexes for activating K+ uptake and probably signaling (Li et al. 2018).

TRK transporters, responsible for the bulk of K+ accumulation in plants, fungi, and bacteria, mediate ion currents driven by the large membrane voltages (-150 to -250 mV) common to non-animal cells. Bacterial TRK proteins resemble K+ channels in their primary sequence, crystallize as membrane dimers having intramolecular K+-channel-like folding, and complex with a cytoplasmic collar formed of four RCK domains (Pardo et al. 2015). Fungal TRK proteins possess a large built-in regulatory domain and a highly conserved pair of transmembrane helices (TMSs 7 and 8, ahead of the C-terminus), postulated to facilitate intramembranal oligomerization.These fungal HAK proteins are chloride channels mediating efflux, a process suppressed by osmoprotective agents. It involve hydrophobic gating and resembles conduction by Cys-loop ligand-gated anion channels. Possibly, the tendency of hydrophobic or amphipathic transmembrane helices to self-organize into oligomers creates novel ionic pathways through membranes: hydrophobic nanopores, pathways of low selectivity governed by the chaotropic behavior of individual ionic species under the influence of membrane voltage (Pardo et al. 2015).

Plant HAK/KUP/KT family members function as plasma membrane (PM) H+/K+ symporters and modulate chemiosmotically-driven polar auxin transport (PAT). Yang et al. 2020 showed that inactivation of OsHAK5 (TC# 2.A.72.3.9) in rice decreased rootward and shootward PAT, tiller number, and the length of both lateral roots and root hairs, while OsHAK5 overexpression had the opposite effect, irrespective of the K+ supply. Inhibitors of ATP-binding-cassette type-B transporters, NPA and BUM, abolished the OsHAK5-overexpression effect on PAT. The mechanistic basis of these changes included the OsHAK5-mediated decrease of transmembrane potential (depolarization), increase of extracellular pH, and increase of PM-ATPase activity. Thus, dual roles of OsHAK5 in altering cellular chemiosmotic gradients (generated continuously by PM H+-ATPase) and regulating ATP-dependent auxin transport. Both functions may underlie the prominent effect of OsHAK5 on rice architecture (Yang et al. 2020).

The generalized transport reaction for members of the KUP family is:

K+ (out) + Na+ or H+ (out) → K+ (in) + Na+ or H+ (in).